Type: protein
Organism: Homo sapiens

Targets:
1. [this protein] up-regulates NOTCH1 by binding. PMID 22479394
2. [this protein] up-regulates the activity of [this protein] by phosphorylation at Tyr304. PMID 9148770
3. [this protein] up-regulates the activity of MDM2 by phosphorylation at Tyr281, Tyr302. PMID 25624478
4. [this protein] up-regulates the activity of PECAM1 by phosphorylation at Tyr713. PMID 9624175
5. [this protein] up-regulates PTPRC by phosphorylation at Tyr1218. PMID 7507203
6. [this protein] down-regulates the quantity of EEF2 by phosphorylation. PMID 24648518
7. [this protein] down-regulates the activity of FGR by phosphorylation at Tyr523. PMID 7515063
8. [this protein] down-regulates the activity of ITCH by phosphorylation. PMID 16888620
9. [this protein] down-regulates LCK by phosphorylation at Tyr505. PMID 1639064
10. [this protein] down-regulates LYN by phosphorylation at Tyr508. PMID 15626731
11. [this protein] down-regulates SRC by phosphorylation at Tyr530. PMID 18614016

Regulator: CSK
Identifier: P41240
Protein name: Tyrosine-protein kinase CSK